Candidate Homo sapiens genes, from OCR of the figure and alias matching: LSS, NFKB1, NFKB2, REL, RELA, RELB, NFKBIA, IL6, TNF

Caption: OSC in activation of NF-κB signaling pathway. Lack of dietary OSC may activate the transcription factor NF-κB through the phosphorylation of IκB complex at the site of inflammation. NF-κB along with the subunits (p65 and p50) enters into the nucleus, thereby induces production of ROS, pro-inflammatory cytokines (IL-6, IL-1β, TNF-α) and enzymes (iNOS, COX-2), while their chronic production leads to increase risk of low-grade chronic inflammatory diseases.
Paper: Organosulfur Compounds: A Review of Their Anti-inflammatory Effects in Human Health. Ruheea Taskin Ruhee, et al. Front Nutr. 2020;7:64. PMC7280442, F2
Pathway figure: OSC in activation of NFKB signaling pathway
